Fluorouracil (part 8 of 8)
Homo sapiens, Comparative Toxicogenomics Database, MeSH D005472

- ERBB2 mRNA alternative form affects the reaction [Fluorouracil results in decreased cellular metabolic process], in Colon, Cell Line, Tumor (PMID 36639866)
- Fluorouracil affects cellular metabolic process, in Mammary Glands, Human, Cell Line, Tumor (PMID 38908813)
- Fluorouracil affects cellular metabolic process, in MDA-MB-231 Cells (PMID 38908813)
- [Fluorouracil co-treated with Arsenic Trioxide] results in decreased cellular metabolic process, in Liver, Cell Line, Tumor (PMID 33634982)
- Fluorouracil promotes the reaction [gamma-Tocopherol results in decreased cellular metabolic process], in HT29 Cells (PMID 31587439)
- Fluorouracil results in decreased cellular metabolic process, in Hep G2 Cells (PMID 31747558, 33630204, 33880675)
- Fluorouracil results in decreased cellular metabolic process, in HT29 Cells (PMID 31587439, 31747558, 32752303)
- Fluorouracil results in decreased cellular metabolic process, in Fibroblasts (PMID 31747558)
- Fluorouracil results in decreased cellular metabolic process, in Breast, Cell Line, Tumor (PMID 32024692)
- Fluorouracil results in decreased cellular metabolic process, in Esophagus, Cell Line, Tumor (PMID 33030807, 33630204)
- Fluorouracil results in decreased cellular metabolic process, in HeLa Cells (PMID 33630204)
- Fluorouracil results in decreased cellular metabolic process, in Urinary Bladder, Cell Line, Tumor (PMID 33630204)
- Fluorouracil results in decreased cellular metabolic process, in Liver, Cell Line (PMID 33630204)
- Fluorouracil results in decreased cellular metabolic process, in Liver, Cell Line, Tumor (PMID 32535746, 33634982, 35427566)
- Fluorouracil results in decreased cellular metabolic process, in Colon, Organoids (PMID 34151400)
- Fluorouracil results in decreased cellular metabolic process, in Epithelial Cells, Cell Line, Tumor (PMID 33244087)
- Fluorouracil results in decreased cellular metabolic process, in Colon, Cell Line, Tumor (PMID 36639866, 37934567)
- Fluorouracil results in decreased cellular metabolic process, in Neurons, Cell Line, Tumor (PMID 34748853)
- Fluorouracil results in decreased cellular metabolic process, in HCT116 Cells (PMID 36639866)
- Fluorouracil results in decreased cellular metabolic process, in Nasopharynx, Cell Line, Tumor (PMID 39334374)
- Fluorouracil results in decreased cellular metabolic process, in HaCaT Cells (PMID 39922517)
- gamma-Tocopherol promotes the reaction [Fluorouracil results in decreased cellular metabolic process], in HT29 Cells (PMID 31587439)
- HSPA9 protein affects the reaction [[27-hydroxycholesterol results in decreased susceptibility to Fluorouracil] inhibits the reaction [Fluorouracil results in decreased cellular metabolic process]], in Hep G2 Cells (PMID 33880675)
- [Oleanolic Acid results in increased susceptibility to Fluorouracil] which results in decreased cellular metabolic process, in HCT116 Cells (PMID 35690101)
- [voacamine results in increased susceptibility to Fluorouracil] which results in decreased cellular metabolic process, in Colon, Cell Line, Tumor (PMID 34856211)
- [VPS37A protein results in increased susceptibility to Fluorouracil] which results in decreased cellular metabolic process, in Esophagus, Cell Line, Tumor (PMID 31152734)
- Fluorouracil results in increased chromatin remodeling, in HaCaT Cells (PMID 39922517)
- Fluorouracil affects cysteine metabolic process, in Colon, Organoids (PMID 34151400)
- Fluorouracil affects cysteine metabolic process, in Intestine, Small, Organoids (PMID 34151400)
- [Fluorouracil affects cysteine metabolic process] which results in increased abundance of Cystine, in Colon, Organoids (PMID 34151400)
- [Fluorouracil affects cysteine metabolic process] which results in increased abundance of Cystine, in Intestine, Small, Organoids (PMID 34151400)
- Fluorouracil results in increased cysteine-type endopeptidase activity, in Colon, Organoids (PMID 34151400)
- Fluorouracil results in increased cysteine-type endopeptidase activity, in Intestine, Small, Organoids (PMID 34151400)
- Fluorouracil results in increased DNA catabolic process, in Colon, Cell Line, Tumor (PMID 19115314, 9379509)
- Fluorouracil inhibits the reaction [[ETV2 protein co-treated with GATA2 protein] results in increased endothelial to hematopoietic transition], in Pluripotent Stem Cells (PMID 31404653)
- [Fluorouracil inhibits the reaction [[ETV2 protein co-treated with GATA2 protein] results in increased endothelial to hematopoietic transition]] which results in decreased expression of CD34 mRNA, in Pluripotent Stem Cells (PMID 31404653)
- [Fluorouracil inhibits the reaction [[ETV2 protein co-treated with GATA2 protein] results in increased endothelial to hematopoietic transition]] which results in decreased expression of CEBPA mRNA, in Pluripotent Stem Cells (PMID 31404653)
- [Fluorouracil inhibits the reaction [[ETV2 protein co-treated with GATA2 protein] results in increased endothelial to hematopoietic transition]] which results in decreased expression of GATA1 mRNA, in Pluripotent Stem Cells (PMID 31404653)
- [Fluorouracil inhibits the reaction [[ETV2 protein co-treated with GATA2 protein] results in increased endothelial to hematopoietic transition]] which results in decreased expression of GYPA mRNA, in Pluripotent Stem Cells (PMID 31404653)
- [Fluorouracil inhibits the reaction [[ETV2 protein co-treated with GATA2 protein] results in increased endothelial to hematopoietic transition]] which results in decreased expression of HBE1 mRNA, in Pluripotent Stem Cells (PMID 31404653)
- [Fluorouracil inhibits the reaction [[ETV2 protein co-treated with GATA2 protein] results in increased endothelial to hematopoietic transition]] which results in decreased expression of HBE2 mRNA, in Pluripotent Stem Cells (PMID 31404653)
- [Fluorouracil inhibits the reaction [[ETV2 protein co-treated with GATA2 protein] results in increased endothelial to hematopoietic transition]] which results in decreased expression of KLF1 mRNA, in Pluripotent Stem Cells (PMID 31404653)
- [Fluorouracil inhibits the reaction [[ETV2 protein co-treated with GATA2 protein] results in increased endothelial to hematopoietic transition]] which results in decreased expression of NFE2 mRNA, in Pluripotent Stem Cells (PMID 31404653)
- [Fluorouracil inhibits the reaction [[ETV2 protein co-treated with GATA2 protein] results in increased endothelial to hematopoietic transition]] which results in increased expression of ACTA1 mRNA, in Pluripotent Stem Cells (PMID 31404653)
- [Fluorouracil inhibits the reaction [[ETV2 protein co-treated with GATA2 protein] results in increased endothelial to hematopoietic transition]] which results in increased expression of ACTA2 mRNA, in Pluripotent Stem Cells (PMID 31404653)
- [Fluorouracil inhibits the reaction [[ETV2 protein co-treated with GATA2 protein] results in increased endothelial to hematopoietic transition]] which results in increased expression of CLDN5 mRNA, in Pluripotent Stem Cells (PMID 31404653)
- [Fluorouracil inhibits the reaction [[ETV2 protein co-treated with GATA2 protein] results in increased endothelial to hematopoietic transition]] which results in increased expression of ESAM mRNA, in Pluripotent Stem Cells (PMID 31404653)
- [Fluorouracil inhibits the reaction [[ETV2 protein co-treated with GATA2 protein] results in increased endothelial to hematopoietic transition]] which results in increased expression of FLI1 mRNA, in Pluripotent Stem Cells (PMID 31404653)
- [Fluorouracil inhibits the reaction [[ETV2 protein co-treated with GATA2 protein] results in increased endothelial to hematopoietic transition]] which results in increased expression of KDR mRNA, in Pluripotent Stem Cells (PMID 31404653)
- [Fluorouracil inhibits the reaction [[ETV2 protein co-treated with GATA2 protein] results in increased endothelial to hematopoietic transition]] which results in increased expression of PECAM1 mRNA, in Pluripotent Stem Cells (PMID 31404653)
- [Fluorouracil inhibits the reaction [[ETV2 protein co-treated with GATA2 protein] results in increased endothelial to hematopoietic transition]] which results in increased expression of SERPINE1 mRNA, in Pluripotent Stem Cells (PMID 31404653)
- [Fluorouracil inhibits the reaction [[ETV2 protein co-treated with GATA2 protein] results in increased endothelial to hematopoietic transition]] which results in increased expression of TEK mRNA, in Pluripotent Stem Cells (PMID 31404653)
- [Fluorouracil inhibits the reaction [[ETV2 protein co-treated with GATA2 protein] results in increased endothelial to hematopoietic transition]] which results in increased expression of TJP1 mRNA, in Pluripotent Stem Cells (PMID 31404653)
- [Fluorouracil inhibits the reaction [[ETV2 protein co-treated with GATA2 protein] results in increased endothelial to hematopoietic transition]] which results in increased expression of TJP2 mRNA, in Pluripotent Stem Cells (PMID 31404653)
- [Fluorouracil inhibits the reaction [[ETV2 protein co-treated with GATA2 protein] results in increased endothelial to hematopoietic transition]] which results in increased expression of ZEB1 mRNA, in Pluripotent Stem Cells (PMID 31404653)
- Fluorouracil results in increased fatty acid oxidation, in Liver, Cell Line, Tumor, Mitochondria (PMID 32535746)
- [Fluorouracil results in increased fatty acid oxidation] which results in increased oxidation of Palmitic Acid, in Liver, Cell Line, Tumor, Mitochondria (PMID 32535746)
- [Fluorouracil results in increased negative regulation of mitotic cell cycle] which results in increased G0 to G1 transition, in HT29 Cells (PMID 31587439)
- [[gamma-Tocopherol co-treated with Fluorouracil] results in increased negative regulation of mitotic cell cycle] which results in increased G0 to G1 transition, in HT29 Cells (PMID 31587439)
- [Fluorouracil affects mitotic cell cycle process] which results in decreased G2/M transition of mitotic cell cycle, in HaCaT Cells (PMID 39922517)
- [[Fluorouracil co-treated with gamma-Tocopherol] results in increased negative regulation of mitotic cell cycle] which results in increased G2/M transition of mitotic cell cycle, in HT29 Cells (PMID 31587439)
- [Arsenic Trioxide co-treated with Fluorouracil] affects glutathione metabolic process, in Liver, Cell Line, Tumor (PMID 33634982)
- [[Arsenic Trioxide co-treated with Fluorouracil] affects glutathione metabolic process] which results in decreased abundance of Glutathione, in Liver, Cell Line, Tumor (PMID 33634982)
- Fluorouracil results in decreased glutathione peroxidase activity, in HT29 Cells (PMID 32752303)
- Fluorouracil results in increased IkappaB kinase activity, in HCT116 Cells (PMID 26310874)
- Resveratrol inhibits the reaction [Fluorouracil results in increased IkappaB kinase activity], in HCT116 Cells (PMID 26310874)
- Fluorouracil affects lipid biosynthetic process, in Liver, Cell Line, Tumor (PMID 32535746)
- [Fluorouracil affects lipid biosynthetic process] which results in decreased abundance of Lipids, in Liver, Cell Line, Tumor (PMID 32535746)
- Fluorouracil results in decreased mitochondrion organization, in Stem Cells (PMID 30518710)
- Fluorouracil results in decreased mitotic cell cycle, in HCT116 Cells (PMID 16709241)
- Fluorouracil affects mitotic cell cycle process, in HT29 Cells (PMID 38423379)
- Fluorouracil affects mitotic cell cycle process, in HaCaT Cells (PMID 39922517)
- [Fluorouracil affects mitotic cell cycle process] which results in increased mitotic G1 phase, in HT29 Cells (PMID 38423379)
- [Fluorouracil affects mitotic cell cycle process] which results in increased mitotic S phase, in HaCaT Cells (PMID 39922517)
- Fluorouracil results in increased necrotic cell death, in HT29 Cells (PMID 32752303)
- Fluorouracil results in increased necrotic cell death, in Nasopharynx, Cell Line, Tumor (PMID 39334374)
- Fluorouracil results in increased negative regulation of cell cycle G1/S phase transition, in Cell Line, Tumor, Colon (PMID 35608750)
- HDAC2 protein inhibits the reaction [Fluorouracil results in increased negative regulation of cell cycle G1/S phase transition], in Cell Line, Tumor, Colon (PMID 35608750)
- Fluorouracil results in increased negative regulation of cell migration, in MCF-7 Cells (PMID 37625625)
- [Chlorpyrifos co-treated with decamethrin co-treated with polymarcine co-treated with Glyphosate] inhibits the reaction [Fluorouracil results in increased negative regulation of cell population proliferation], in Neuroglia, Cell Line, Tumor (PMID 32800223)
- [Doxorubicin results in decreased response to doxorubicin] inhibits the reaction [Fluorouracil results in increased negative regulation of cell population proliferation], in Intestine, Large, Cell Line, Tumor (PMID 31563593)
- Fluorouracil affects the reaction [huachansu results in increased negative regulation of cell population proliferation], in Hep G2 Cells (PMID 39949800)
- Fluorouracil affects the reaction [huachansu results in increased negative regulation of cell population proliferation], in Liver, Tumor Cells, Cultured (PMID 39949800)
- Fluorouracil results in increased negative regulation of cell population proliferation, in Pancreas, Cell Line, Tumor (PMID 22678527)
- Fluorouracil results in increased negative regulation of cell population proliferation, in A549 Cells (PMID 20865757, 32856275)
- Fluorouracil results in increased negative regulation of cell population proliferation, in MCF-7 Cells (PMID 28906110, 32856275)
- Fluorouracil results in increased negative regulation of cell population proliferation, in Colon, Cell Line, Tumor (PMID 11961066)
- Fluorouracil results in increased negative regulation of cell population proliferation, in Intestine, Large, Cell Line, Tumor (PMID 31563593)
- Fluorouracil results in increased negative regulation of cell population proliferation, in Mammary Glands, Human, Cell Line, Tumor (PMID 32294457)
- Fluorouracil results in increased negative regulation of cell population proliferation, in Hep G2 Cells (PMID 32634519, 32856275, 32949729)
- Fluorouracil results in increased negative regulation of cell population proliferation, in Induced Pluripotent Stem Cells (PMID 32949729)
- Fluorouracil results in increased negative regulation of cell population proliferation, in Neural Stem Cells (PMID 32949729)
- Fluorouracil results in increased negative regulation of cell population proliferation, in Neuroglia, Cell Line, Tumor (PMID 32800223)
- Fluorouracil results in increased negative regulation of cell population proliferation, in HCT116 Cells (PMID 32856275)
- Fluorouracil results in increased negative regulation of cell population proliferation, in Stomach, Cell Line, Tumor (PMID 34427968)
- geraniol promotes the reaction [Fluorouracil results in increased negative regulation of cell population proliferation], in Colon, Cell Line, Tumor (PMID 11961066)
- [geraniol results in increased susceptibility to Fluorouracil] which results in increased negative regulation of cell population proliferation, in PC-3 Cells (PMID 21371438)
- Fluorouracil results in increased negative regulation of filopodium assembly, in MCF-7 Cells (PMID 37625625)
- [Cadmium Chloride co-treated with Fluorouracil] results in increased negative regulation of mitotic cell cycle, in MCF-7 Cells (PMID 23941782)
- [Fluorouracil co-treated with gamma-Tocopherol] results in increased negative regulation of mitotic cell cycle, in HT29 Cells (PMID 31587439)
- Fluorouracil results in increased negative regulation of mitotic cell cycle, in HCT116 Cells (PMID 25824412, 26544897, 27268964)
- Fluorouracil results in increased negative regulation of mitotic cell cycle, in MCF-7 Cells (PMID 23941782)
- Fluorouracil results in increased negative regulation of mitotic cell cycle, in Colon, Epithelial Cells, Cell Line, Tumor (PMID 22316295)
- Fluorouracil results in increased negative regulation of mitotic cell cycle, in Pancreatic Ducts, Epithelial Cells, Cell Line, Tumor (PMID 24368982)
- Fluorouracil results in increased negative regulation of mitotic cell cycle, in HT29 Cells (PMID 31587439)
- Quercetin promotes the reaction [Fluorouracil results in increased negative regulation of mitotic cell cycle], in Pancreatic Ducts, Epithelial Cells, Cell Line, Tumor (PMID 24368982)
- Fluorouracil results in increased neutral lipid biosynthetic process, in Liver, Cell Line, Tumor (PMID 32535746)
- Fluorouracil results in increased neutral lipid biosynthetic process, in Hepatocytes, Cells, Cultured (PMID 32535746)
- benzyloxycarbonyl-valyl-alanyl-aspartyl-fluoromethane inhibits the reaction [Fluorouracil results in increased phosphatidylserine exposure on apoptotic cell surface], in Kidney Tubules, Proximal, Cell Line, Tumor (PMID 17097791)
- Fluorouracil results in increased phosphatidylserine exposure on apoptotic cell surface, in Kidney Tubules, Proximal, Cell Line, Tumor (PMID 17097791)
- [Chlorpyrifos co-treated with decamethrin co-treated with polymarcine co-treated with Glyphosate] inhibits the reaction [Fluorouracil results in increased positive regulation of apoptotic process], in Neuroglia, Cell Line, Tumor (PMID 32800223)
- Fluorouracil promotes the reaction [gingerol results in increased positive regulation of apoptotic process], in HeLa Cells (PMID 28249781)
- Fluorouracil results in increased positive regulation of apoptotic process, in Colon, Epithelial Cells, Cell Line, Tumor (PMID 22316295)
- Fluorouracil results in increased positive regulation of apoptotic process, in Pancreas, Cell Line, Tumor (PMID 25190613)
- Fluorouracil results in increased positive regulation of apoptotic process, in HeLa Cells (PMID 28249781)
- Fluorouracil results in increased positive regulation of apoptotic process, in Skin, Cell Line, Tumor (PMID 32275922)
- Fluorouracil results in increased positive regulation of apoptotic process, in Neuroglia, Cell Line, Tumor (PMID 32800223)
- Fluorouracil results in increased positive regulation of apoptotic process, in Cell Line, Tumor, Colon (PMID 35608750)
- Fluorouracil results in increased positive regulation of apoptotic process, in MCF-7 Cells (PMID 37625625)
- gingerol promotes the reaction [Fluorouracil results in increased positive regulation of apoptotic process], in HeLa Cells (PMID 28249781)
- HDAC2 protein promotes the reaction [Fluorouracil results in increased positive regulation of apoptotic process], in Cell Line, Tumor, Colon (PMID 35608750)
- Xylitol promotes the reaction [Fluorouracil results in increased positive regulation of apoptotic process], in Skin, Cell Line, Tumor (PMID 32275922)
- 2-(4-morpholinyl)-8-phenyl-4H-1-benzopyran-4-one inhibits the reaction [rebamipide inhibits the reaction [Fluorouracil results in increased positive regulation of cell death]], in Mouth, Keratinocytes, Cells, Cultured (PMID 29054700)
- FGF7 protein inhibits the reaction [Fluorouracil results in increased positive regulation of cell death], in Mouth, Keratinocytes, Cells, Cultured (PMID 29054700)
- Fluorouracil results in increased positive regulation of cell death, in MCF-7 Cells (PMID 24736981)
- Fluorouracil results in increased positive regulation of cell death, in Pancreas, Cell Line, Tumor (PMID 25189999)
- Fluorouracil results in increased positive regulation of cell death, in Ovary, Cell Line, Tumor (PMID 24999622)
- Fluorouracil results in increased positive regulation of cell death, in Mouth, Keratinocytes, Cells, Cultured (PMID 29054700)
- Fluorouracil results in increased positive regulation of cell death, in Colon, Cell Line, Tumor (PMID 11961066)
- geraniol promotes the reaction [Fluorouracil results in increased positive regulation of cell death], in Colon, Cell Line, Tumor (PMID 11961066)
- Methotrexate inhibits the reaction [Fluorouracil results in increased positive regulation of cell death], in MCF-7 Cells (PMID 24736981)
- Quercetin inhibits the reaction [Fluorouracil results in increased positive regulation of cell death], in Ovary, Cell Line, Tumor (PMID 24999622)
- rebamipide inhibits the reaction [Fluorouracil results in increased positive regulation of cell death], in Mouth, Keratinocytes, Cells, Cultured (PMID 29054700)
- Sirolimus inhibits the reaction [rebamipide inhibits the reaction [Fluorouracil results in increased positive regulation of cell death]], in Mouth, Keratinocytes, Cells, Cultured (PMID 29054700)
- [[Chlorpyrifos co-treated with decamethrin co-treated with polymarcine co-treated with Glyphosate] results in decreased susceptibility to Fluorouracil] which results in increased positive regulation of cell migration, in Neuroglia, Cell Line, Tumor (PMID 32800223)
- 5-nitro-2-(3-phenylpropylamino)benzoic acid inhibits the reaction [ABCC5 protein inhibits the reaction [Fluorouracil results in decreased positive regulation of cell population proliferation]], in HEK293 Cells (PMID 15897250)
- ABCC5 protein inhibits the reaction [Fluorouracil results in decreased positive regulation of cell population proliferation], in HEK293 Cells (PMID 15897250)
- Fluorouracil results in decreased positive regulation of cell population proliferation, in Colon, Epithelial Cells, Cell Line, Tumor (PMID 22316295)
- Fluorouracil results in decreased positive regulation of cell population proliferation, in Colon, Cell Line, Tumor (PMID 17912442)
- Fluorouracil results in decreased positive regulation of cell population proliferation, in Pancreas, Cell Line, Tumor (PMID 25190613)
- Fluorouracil results in decreased positive regulation of cell population proliferation, in HEK293 Cells (PMID 15897250)
- Fluorouracil results in decreased positive regulation of cell population proliferation, in HeLa Cells (PMID 28249781)
- Panax notoginseng extract promotes the reaction [Fluorouracil results in decreased positive regulation of cell population proliferation], in Colon, Cell Line, Tumor (PMID 17912442)
- [alisol B 23-acetate results in increased positive regulation of cellular response to drug] which results in increased susceptibility to Fluorouracil, in Hep G2 Cells, K562 Cells (PMID 15294447)
- Fluorouracil results in decreased positive regulation of protein import into nucleus, in Pluripotent Stem Cells, Cells, Cultured (PMID 24154490)
- Fluorouracil results in increased positive regulation of protein import into nucleus, in Keratinocytes, Cell Line, Transformed (PMID 28785074)
- [Fluorouracil results in increased positive regulation of protein import into nucleus] which affects the localization of TP53 protein, in Keratinocytes, Cell Line, Transformed (PMID 28785074)
- [Chlorpyrifos co-treated with decamethrin co-treated with polymarcine co-treated with Glyphosate] inhibits the reaction [Fluorouracil results in increased positive regulation of reactive oxygen species biosynthetic process], in Neuroglia, Cell Line, Tumor (PMID 32800223)
- Fluorouracil results in increased positive regulation of reactive oxygen species biosynthetic process, in Neuroglia, Cell Line, Tumor (PMID 32800223)
- Fluorouracil results in increased protein lipidation involved in autophagosome assembly, in Intestine, Large, Cell Line, Tumor (PMID 31563593)
- [Arsenic Trioxide co-treated with Fluorouracil] affects reactive oxygen species metabolic process, in Liver, Cell Line, Tumor (PMID 33634982)
- [[Arsenic Trioxide co-treated with Fluorouracil] affects reactive oxygen species metabolic process] which results in increased abundance of Reactive Oxygen Species, in Liver, Cell Line, Tumor (PMID 33634982)
- Fluorouracil affects reactive oxygen species metabolic process, in Neurons, Cell Line, Tumor (PMID 34748853)
- [Fluorouracil affects reactive oxygen species metabolic process] which results in increased abundance of Reactive Oxygen Species, in Neurons, Cell Line, Tumor (PMID 34748853)
- Fluorouracil affects regulation of cell size, in Colon, Organoids (PMID 34151400)
- Fluorouracil affects regulation of cell size, in Intestine, Small, Organoids (PMID 34151400)
- CASP8 affects the reaction [andrographolide promotes the reaction [Fluorouracil results in decreased regulation of mitochondrial membrane potential]], in Hepatocytes, Cell Line, Tumor (PMID 19097688)
- CASP8 affects the reaction [Fluorouracil promotes the reaction [andrographolide results in decreased regulation of mitochondrial membrane potential]], in Hepatocytes, Cell Line, Tumor (PMID 19097688)
- Fluorouracil affects regulation of mitochondrial membrane potential, in HCT116 Cells (PMID 26544897, 28599477)
- Fluorouracil affects regulation of mitochondrial membrane potential, in Colon, Cell Line, Tumor (PMID 28599477, 29879413)
- Fluorouracil affects regulation of mitochondrial membrane potential, in HT29 Cells (PMID 29879413)
- Fluorouracil affects regulation of mitochondrial membrane potential, in Stem Cells (PMID 30518710)
- [Fluorouracil co-treated with Irinotecan co-treated with Vorinostat] results in decreased regulation of mitochondrial membrane potential, in Hepatocytes, Cell Line, Tumor (PMID 15754201)
- Fluorouracil promotes the reaction [andrographolide results in decreased regulation of mitochondrial membrane potential], in Hepatocytes, Cell Line, Tumor (PMID 19097688)
- Fluorouracil results in increased regulation of mitochondrial membrane potential, in HCT116 Cells (PMID 27268964)
- [Irinotecan co-treated with Fluorouracil] results in decreased regulation of mitochondrial membrane potential, in HT29 Cells (PMID 16491956)
- [Plant Extracts co-treated with Fluorouracil] results in decreased regulation of mitochondrial membrane potential, in Hep G2 Cells (PMID 18834353)
- SM-1 compound promotes the reaction [Fluorouracil affects regulation of mitochondrial membrane potential], in Colon, Cell Line, Tumor (PMID 28599477)
- SM-1 compound promotes the reaction [Fluorouracil affects regulation of mitochondrial membrane potential], in HCT116 Cells (PMID 28599477)
- Fluorouracil promotes the reaction [S100A11 mutant form results in increased release of cytochrome c from mitochondria], in Lung, Cell Line, Tumor (PMID 25940438)
- Fluorouracil results in increased release of cytochrome c from mitochondria, in HCT116 Cells (PMID 26544897)
- [S100A11 mutant form results in increased susceptibility to Fluorouracil] which results in increased release of cytochrome c from mitochondria, in Lung, Cell Line, Tumor (PMID 25940438)
- [geraniol results in increased response to antineoplastic agent] which results in increased susceptibility to Fluorouracil, in PC-3 Cells (PMID 21371438)
- [geraniol results in increased response to antineoplastic agent] which results in increased uptake of and results in increased susceptibility to Fluorouracil, in Caco-2 Cells (PMID 11961066)
- [Methotrexate results in decreased response to antineoplastic agent] which results in decreased susceptibility to Fluorouracil, in MCF-7 Cells (PMID 24736981)
- [Quercetin results in decreased response to antineoplastic agent] which results in decreased susceptibility to Fluorouracil, in Ovary, Cell Line, Tumor (PMID 24999622)
- [Xylitol results in increased response to antineoplastic agent] which results in increased susceptibility to Fluorouracil, in Skin, Cell Line, Tumor (PMID 32275922)
- [Doxorubicin results in decreased response to doxorubicin] which results in decreased susceptibility to Fluorouracil, in Intestine, Large, Cell Line, Tumor (PMID 31563593)
- Acetylcysteine inhibits the reaction [[Fluorouracil co-treated with Genistein] results in increased response to oxidative stress], in HT29 Cells (PMID 15896711)
- [Fluorouracil co-treated with Genistein] results in increased response to oxidative stress, in HT29 Cells (PMID 15896711)
- Fluorouracil results in increased response to oxidative stress, in Jurkat Cells (PMID 21036698)
- [Resveratrol results in increased response to xenobiotic stimulus] which results in increased susceptibility to Fluorouracil, in HCT116 Cells (PMID 26310874)
- [Arsenic Trioxide co-treated with Fluorouracil] results in decreased superoxide dismutase activity, in Liver, Cell Line, Tumor (PMID 33634982)
- Fluorouracil results in decreased superoxide dismutase activity, in Liver, Cell Line, Tumor (PMID 33634982)
- Fluorouracil affects the reaction [CD40 protein affects translation], in HeLa Cells (PMID 15611226)
- Fluorouracil results in decreased wound healing, spreading of cells, in MCF-7 Cells (PMID 27163855)
- Fluorouracil affects xanthine metabolic process, in Colon, Organoids (PMID 34151400)
- Fluorouracil affects xanthine metabolic process, in Intestine, Small, Organoids (PMID 34151400)
- [Fluorouracil affects xanthine metabolic process] which results in increased abundance of xanthosine, in Colon, Organoids (PMID 34151400)
- [Fluorouracil affects xanthine metabolic process] which results in increased abundance of xanthosine, in Intestine, Small, Organoids (PMID 34151400)
